Caption: This figure illustrates consequences of these interactions in lymphoid organs and peripheral tissues. (A) PD-L1-expressing DCs stimulate PD-1 expression on naive T cells. PD-L1: PD-1 interactions limit T-effector cell expansion and survival. (B) In the presence of TGF-β, PD-L1-expressing DCs can promote the development of iTregs. (C) Tregs may restrain the magnitude of the immune response by inhibiting both DC and effector T-cell functions. (D) Activated T effector cells migrate to sites of inflammation where interaction with (i) PD-1-expressing Tregs or (ii) PD-L1 expressing target cells can (a) directly inhibit T-effector responses or may( b) facilitate the ‘contra-conversion’ of T effectors toward iTregs within the target organ. Additional cell types expressing PD-L1 such as the vascular endothelium and stromal cells may also influence T-effector cells but are not depicted in this figure for simplicity.
Paper: The PD-1 Pathway in Tolerance and Autoimmunity. Loise M. Francisco, et al. Immunol Rev. ;236:219-242. PMC2919275, F6
Pathway figure: PD-1 Pathway in Tolerance and Autoimmunity
